a 4-[(4Z)-4-(2-methoxy-2-oxoethylidene)-6-[(1E,6E)-8-methoxy-3,3-dimethyl-4,8-dioxo-6-[(2S,4R,5R)-2,4,5-trihydroxyhexyl]octa-1,6-dien-1-yl]oxan-2-yl]-2,2-dimethyl-3-oxobutanoyl-[BryC PKS] (cpd48897) in ModelSEED biochemistry

formula C45H70N3O19PR2S, charge 0; SMILES *[NH2+][C@@H](COP(=O)([O-])OCC(C)(C)[C@@H](O)C(=O)NCCC(=O)NCCSC(=O)C(C)(C)C(=O)CC1C/C(=C/C(=O)OC)CC(/C=C/C(C)(C)C(=O)C/C(=C/C(=O)OC)C[C@H](O)C[C@@H](O)[C@@H](C)O)O1)C(*)=O

MetaCyc Pyran-Intermediate-1-BryC-PKS

Formed in:
- 2 S-Adenosyl-L-methionine + a malonyl-[BryP acyl-carrier protein] + a (2E,5Z,7S,8E,13E,15S,17R,18R)-7,15,17,18-tetrahydroxy-5,13-bis(2-methoxy-2-oxoethylidene)-10,10-dimethyl-11-oxononadeca-2,8-dienoyl-[BryC PKS] <=> CO2 + 2 S-Adenosyl-homocysteine + H+ + a holo [BryP acyl-carrier protein] + a 4-[(4Z)-4-(2-methoxy-2-oxoethylidene)-6-[(1E,6E)-8-methoxy-3,3-dimethyl-4,8-dioxo-6-[(2S,4R,5R)-2,4,5-trihydroxyhexyl]octa-1,6-dien-1-yl]oxan-2-yl]-2,2-dimethyl-3-oxobutanoyl-[BryC PKS] (rxn57765)
Consumed in:
- NADPH + 3 H+ + 2 a malonyl-[BryP acyl-carrier protein] + a 4-[(4Z)-4-(2-methoxy-2-oxoethylidene)-6-[(1E,6E)-8-methoxy-3,3-dimethyl-4,8-dioxo-6-[(2S,4R,5R)-2,4,5-trihydroxyhexyl]octa-1,6-dien-1-yl]oxan-2-yl]-2,2-dimethyl-3-oxobutanoyl-[BryC PKS] <=> NADP + 2 CO2 + 2 a holo [BryP acyl-carrier protein] + a 5-hydroxy-8-[(4Z)-4-(2-methoxy-2-oxoethylidene)-6-[(1E,6E)-8-methoxy-3,3-dimethyl-4,8-dioxo-6-[(2S,4R,5R)-2,4,5-trihydroxyhexyl]octa-1,6-dien-1-yl]oxan-2-yl]-6,6-dimethyl-3,7-dioxooctanoyl-[BryC PKS] (rxn58049)